# PLA2G12A, phospholipase A2, group XIIA (Homo sapiens)

Lipid-related gene in the LIPID MAPS Proteome Database (LMP001795). Gene ID 81579. UniProt Q542Y6.

Synonyms: GXII; PLA2G12; ROSSY
Map Location: 4q25
Summary: Secreted phospholipase A2 (sPLA2) enzymes liberate arachidonic acid from phospholipids for production of eicosanoids and exert a variety of physiologic and pathologic effects. Group XII sPLA2s, such as PLA2G12A, have relatively low specific activity and are structurally and functionally distinct from other sPLA2s (Gelb et al., 2000 [PubMed 11031251]).[supplied by OMIM, Mar 2008]
KEGG pathways: Fat digestion and absorption; Pancreatic secretion; Ras signaling pathway; Vascular smooth muscle contraction
GO function: calcium ion binding (IEA); phospholipase A2 activity (IEA)
GO process: lipid catabolic process (IEA); phospholipid metabolic process (IEA)
GO component: endoplasmic reticulum (IEA); extracellular region (IEA); Golgi apparatus (IEA)
Domains: Phospholipase A2 domain; Phospholipase A2, active site; Phospholipase A2, group XII secretory